# beta adrenergic receptor kinase 1
Class: enzyme
Family: Beta-adrenergic receptor kinases (βARKs)
Genes: human GRK2; mouse Grk2; rat Grk2

Ligands:
1. CCG258747 (inhibitor, inhibition; pIC50 7.7; human; PMID 32234810)
2. GSK180736A (inhibitor, inhibition; pIC50 6.1; human; PMID 33481605)
3. balanol (inhibitor, inhibition; pIC50 7.4; human; PMID 20128603)
4. compound 101 [PMID: 21596927] (inhibitor, inhibition, selective; pIC50 7.3; human; PMID 21596927)
5. compound 1o [PMID: 24210504] (inhibitor, inhibition; pIC50 6.3; human; PMID 24210504)